Possible Homo sapiens genes, matched automatically to the figure's text: CXCR1, ADAM10, ADAM17, CR1

Caption: CX3CR1-CX3CL1 signaling pathway and migration process of immune cells via their interactions. (A) CX3CL1/fractalkine, a transmembrane protein with O-glycosylated mucin-like stem, is expressed on the surface of immune cells and non-immune cells. Soluble forms of CX3CL1 can be made after proteolytic cleavage by metalloprotease ADAM 10/17. Both membrane bound and soluble forms of CX3CL1 can bind to CX3CR1. CX3CR1 is seven-transmembrane G-protein coupled receptor. The complex of CX3CL1-CX3CR1 can activate NF-κB or CREB signaling pathway which promotes the secretion of inflammatory cytokines. (B) CX3CL1 is expressed on the surface of endothelial cells near inflamed tissues. CX3CL1 induces chemotaxis to promote recruitment of CX3CR1 expressing immune cells. Monocytes flowing through blood stream will encounter and recognize CX3CL1 on the endothelium near inflamed tissues. As CX3CL1-CX3CR1 complex is formed, monocytes are ready to enter inflamed tissues and then enter diapedesis between junctions of endothelial cells. In this process, monocytes will undergo maturation and differentiate into macrophages. Mature macrophages can relieve inflamed conditions.cAMP, cyclic adenosine monophosphate; PKA, protein kinase A; PLC, phospholipase C; MEK, methyl ethyl ketone; PI3K, phosphoinositide 3-kinase; IKK, IκB kinase; CREB, cAMP response element binding protein.
Paper: Tissue-specific Role of CX3CR1 Expressing Immune Cells and Their Relationships with Human Disease. Myoungsoo Lee, et al. Immune Netw. 2018 Feb;18(1):e5. PMC5833124, F1
Pathway figure: CX3CR1-CX3CL1 signaling pathway and migration process of immune cells via their interactions
